rof (ZFIN:ZDB-GENE-150701-9)
GO-CAM causal activity model. Organism: Danio rerio.

Annotated activities:
- ZDB-GENE-150701-9 acts causally upstream of or within habituation [mutant phenotype: PMID 25754827]